FIRRM (Homo sapiens): relations recorded in PhosphoSitePlus

FIRRM has its phosphorylation controlled by PLK1 [PMID 23186163, 24719451, 27251275, 34260926].
FIRRM has its state changed by PLK1 [PMID 23186163, 24719451, 27251275, 34260926].